Pathway figure: Comparison of mechanisms of muscle uptake and oxidation of circulating glucose and fructose in humans, nectar bats and hummingbirds
Paper: Sugar Metabolism in Hummingbirds and Nectar Bats. Raul K. Suarez, et al. Nutrients. 2017 Jul;9(7):743. PMC5537857, F6

Caption: Comparison of mechanisms of muscle uptake and oxidation of circulating glucose and fructose in humans, nectar bats and hummingbirds. (A) Pathway for uptake and oxidation of mainly glucose into human skeletal muscle fibers, highlighting key regulatory steps (e.g., sarcollemal transport, regulation of transport capacity via insulin and contractile activity; (B) Glucose and fructose uptake and oxidation in nectar bats highlighting enhancements (in bold; those hypothesized are noted by asterisks) to various pathway elements; (C) Glucose and fructose uptake and oxidation in hummingbirds highlighting key upregulated steps (bold and asterisks used as in (B)). Details regarding functional enhancements are discussed in the main text and in Welch and Chen []. Figure from [].
